Organism: Homo sapiens
Location: Cell membrane; Multi-pass membrane protein; Multi-pass membrane protein; Cell junction; synapse; postsynaptic cell membrane
General function: Involved in ion transport
Specific function: GABA, the major inhibitory neurotransmitter in the vertebrate brain, mediates neuronal inhibition by binding to the GABA/benzodiazepine receptor and opening an integral chloride channel
Domains: Neur_chan_LBD (PF02931), Neur_chan_memb (PF02932)

## Associated metabolites
Chloride ion; gamma-Aminobutyric acid; Lorazepam (PMID 20138190, 11752090, 18384456); Ethchlorvynol (PMID 17139284, 17016423, 11752352); Temazepam (PMID 18384456, 20138190); Clobazam (PMID 11752090, 18384456); Alpha-hydroxyalprazolam (PMID 18384456); Chlordiazepoxide (PMID 11752090, 18384456); Adinazolam (PMID 6320036, 6148400); Clorazepate (PMID 11752090, 18384456); Midazolam (PMID 11752090, 18384456); Flurazepam (PMID 11752090, 18384456); Halazepam (PMID 6738302, 2867566); 4-Hydroxypropofol (PMID 16402123); Oxazepam (PMID 11752090, 18384456); Triazolam (PMID 11752090, 18384456); Clonazepam (PMID 11752090, 18384456); Estazolam (PMID 639854, 2889803); Bromazepam (PMID 18384456); Clotiazepam (PMID 18604239); Fludiazepam (PMID 2857046); Prazepam (PMID 7773620); Cinolazepam (PMID 7849137); Nitrazepam (PMID 11752090, 18384456); Fospropofol (PMID 16402123); Ethanol (PMID 17591544, 12921221)

## Gene Ontology
Component: cell part; postsynaptic membrane; membrane; membrane part; intrinsic to membrane; integral to membrane
Function: molecular transducer activity; gaba-a receptor activity; gaba receptor activity; extracellular ligand-gated ion channel activity; ligand-gated ion channel activity; ion channel activity; ion transmembrane transporter activity; substrate-specific transmembrane transporter activity; transmembrane transporter activity; transmembrane receptor activity; receptor activity; transporter activity; signal transducer activity
Process: ion transport; transport; establishment of localization

## References
PMID 14702039, PMID 15489334, PMID 17370265, PMID 8264558, PMID 7707873, PMID 19763268, PMID 16983389

Protein: Gamma-aminobutyric acid receptor subunit beta-2 (gene GABRB2, UniProt P47870, HMDBP08205, locus 5q34); also called GABA(A) receptor subunit beta-2